Qu2017 - A mumps model with seasonal fluctuations in China (BioModels MODEL1808280011)

Publication: A mumps model with seasonality in China. | Qu Q, Fang C, Zhang L, Jia W, Weng J, Li Y | Infectious disease modelling , 2/ 2017 , Volume 2 , Issue 1 , pages: 1-11 , PubMed ID: 29928725 | School of Information and Mathematics, Yangtze University, Jingzhou 434023, China. | Mumps, an infectious viral disease, classically manifested by inflammation of salivary glands and is best known as a common childhood viral disease with no specific treatment. Although it can be protected by vaccine, there are more than 100,000 reported mumps cases according to the Chinese Center for Disease Control and Prevention. However, the factors and mechanisms behind the persistence and prevalence of mumps have not been well understood.A mumps model with seasonal fluctuation is formulated and investigated. We evaluate the basic reproduction number ℛ0 and analyze the dynamical behavior of the model. We also use the model to simulate the monthly data of mumps cases and carry out some sensitivity analysis of ℛ0 in terms of various model parameters.It is shown that there exists only disease-free solution which is globally asymptotically stable if ℛ0 < 1, and there exists a positive periodic solution if ℛ0 > 1. ℛ0 is a threshold parameter, and its magnitude determines the extinction or persistence of the disease.Our analysis shows that vaccination rate and invalid vaccination rate play important roles in the spread of mumps. Hence, Our study suggests to increase the vaccine coverage and make two doses of MMR (Measles, mumps and rubella vaccine) vaccine freely available in China.

Format: SBML (L2V4)

Annotations: is (1 statement); BioModels Database MODEL1808280011; isDescribedBy (1 statement); PubMed 29928725